MAGED4 (melanoma antigen family D, 4)
Signalling relations curated in SPIKE. Organism: Homo sapiens.

Interacts with: SH3GLB2 (Y2H) [PMID 16189514]; UQCRQ (Y2H) [PMID 16189514]; PHYHIP (Y2H) [PMID 16169070]; MIEF1 (Y2H) [PMID 16189514]; TRIM31 (Y2H) [PMID 16189514]